# 6-(D-Glucose-1-phospho)-D-mannosylglycoprotein
KEGG compound C04645
Also called: Glycoprotein 6-(D-glucose-1-phospho)-D-mannose

## Properties
  Formula: C12H22O14PR

## Reactions
  UDP-glucose + D-Mannosylglycoprotein <=> UMP + 6-(D-Glucose-1-phospho)-D-mannosylglycoprotein (R04179, EC 2.7.8.19)
  6-(D-Glucose-1-phospho)-D-mannosylglycoprotein + H2O <=> D-Glucose 1-phosphate + D-Mannosylglycoprotein (R04180, EC 3.1.4.51)

## Comment
  Generic compound in reaction hierarchy

## Cross-references
  PubChem: 7234
